Regulated entity: RIPK4
Type: protein
Organism: Homo sapiens
Identifier: P57078
Protein name: Receptor-interacting serine/threonine-protein kinase 4

Curated causal relations that act on it:
1. BIRC2 (Baculoviral IAP repeat-containing protein 2) up-regulates the activity of RIPK4 by polyubiquitination.
  Evidence (PMID 21931591; Homo sapiens, HEK-293 cell): CIAP1/2 are direct E3 ligases conjugating diverse types of ubiquitin chains to receptor interacting proteins kinases 1 to 4 (RIP1-4).Together, our results demonstrate that depleting cIAP1/2 inhibits RIP1-4 mediated NF-kB activation without affecting RIP auto-phosphorylation.Lysine residues K51 and K145 of RIP4 are critical for cIAP1-mediated ubiquitination and NF-kB activation.
2. BIRC3 (Baculoviral IAP repeat-containing protein 3) up-regulates the activity of RIPK4 by polyubiquitination.
  Evidence (PMID 21931591; Homo sapiens, HEK-293 cell): CIAP1/2 are direct E3 ligases conjugating diverse types of ubiquitin chains to receptor interacting proteins kinases 1 to 4 (RIP1-4).Together, our results demonstrate that depleting cIAP1/2 inhibits RIP1-4 mediated NF-kB activation without affecting RIP auto-phosphorylation.Lysine residues K51 and K145 of RIP4 are critical for cIAP1-mediated ubiquitination and NF-kB activation.
3. XIAP (E3 ubiquitin-protein ligase XIAP) up-regulates the activity of RIPK4 by polyubiquitination.
  Evidence (PMID 21931591; Homo sapiens, HEK-293 cell): In this study, we report that in addition to RIP1 and RIP2, also RIP3 and RIP4 directly interact with XIAP, cIAP1 and cIAP2. When comparing the ability of these IAPs to directly conjugate RIP1–RIP4 with ubiquitin chains, we found that cIAP1 was the most effective E3 and was capable of ubiquitinating all four RIPs in the presence of the E2 component UbcH5a. On the contrary, XIAP was only capable of inducing weak ubiquitination of RIP4.